Direct and indirect signaling pathways downstream of PD-1 blockade in myeloid cells
Rethinking immune checkpoint blockade: ‘Beyond the T cell’. Xiuting Liu, et al. J Immunother Cancer. 2021;9(1):e001460. PMC7817791, F2

Direct and indirect signaling pathways downstream of PD-1 blockade in myeloid cells. PD-1 blockade results in direct (left) and indirect (right) signaling outcomes. Direct PD-1 blockade in PD-1 expressing myeloid cells activates NF-κB and pSTAT1 signaling pathways and reprograms glycometabolism (left). In the indirect pathway, anti-PD-1 activated T cells secrete IFN-y which triggers NF-κB and pSTAT1 signaling pathways in myeloid cells (right). Arrows indicate downstream outcomes of PD-1 blockade. IFN-γ, interferon gamma; PD-1, programmed cell death protein 1.

Candidate Homo sapiens genes, from OCR of the figure and alias matching: PDCD1, CD274, CD80, STAT1, NFKB1, NFKB2, REL, RELA, RELB
